The Tumor Necrosis Factor Ligand Member 6 (TNFL6) Family (TC 8.A.177)
============================================================

Transporter Classification Database family. Class 8: Accessory Factors Involved in Transport; subclass 8.A: Auxiliary transport proteins.

The Tumor Necrosis Factor Ligand Member 6 (TNFL6) Family The TNFL6/FAS protein (CD95L) activates the NHE1 Na+/H+ exchanger, NHE1 (TC# 2.A.36, a plasma membrane protein that is ubiquitously present in all human cells) (Monet et al. 2016). It functions to regulate intracellular pH removing an intracellular proton in exchange for one extracellular sodium and is involved in heart disease and in promoting metastasis in cancer (Fliegel 2021). Transmembrane CD95L (Fas ligand) can be cleaved to release a promigratory soluble ligand, cl-CD95L, which can contribute to chronic inflammation and cancer cell dissemination. The motility signaling pathway elicited by cl-CD95L activates the Akt and RhoA signaling pathways, which together orchestrate an allosteric activation of the Na+/H+ exchanger, NHE1. Pharmacologic inhibition of Akt or ROCK1 independently blocks the cl-CD95L-induced migration, and disruption of the Akt and ROCK1 phosphorylation sites on NHE1 decreases cell migration in cells exposed to cl-CD95L. Thus, NHE1 is a molecular actor in the CD95 signaling pathway that drives the cl-CD95L-induced cell migration through both the Akt and RhoA signaling pathways (Monet et al. 2016).